SIGIRR: pathway-derived functional interactions
Reactome functional interaction network. Organism: Homo sapiens.

- SIGIRR acts on [activation] STAT3.
- SIGIRR inhibits (-) [inhibition] BTK, CD14, CD36, FGA, FGB, FGG, HMGB1, LY96, MYD88, S100A1, S100A8, S100A9, TBK1, TIRAP, TLR1, TLR2, TLR4, TLR6.
- SIGIRR is functionally linked, without direction, to [same complex, shared input] IL18R1, IL37.
- SIGIRR is functionally linked, without direction, to [same reaction] SOCS1.